PER1 (SGD:S000000640)
GO-CAM causal activity model. Organism: Saccharomyces cerevisiae S288C.

Annotated activities:
- PER1 acts in intracellular manganese ion homeostasis [mutant phenotype: PMID 9560393]
- PER1 has no recorded molecular function [no data found: GO_REF:0000015]
- PER1 acts in GPI anchor biosynthetic process [mutant phenotype: PMID 17021251]
Other statements:
- PER1 (located in endoplasmic reticulum) [direct assay: PMID 17021251]
- PER1 (located in fungal-type vacuole membrane) [direct assay: PMID 9560393]